Pathway: urate degradation
Organism: Klebsiella oxytoca

Class: Purine metabolism

Member: FAD-dependent urate hydroxylase, gene hpxO, UniProt B5B0J6, EC 1.14.13.113
  urate + NADH + O2 + H(+) = 5-hydroxyisourate + NAD(+) + H2O [RHEA:27329]
  Cofactors: FAD
  Function: Catalyzes the hydroxylation of uric acid to 5-hydroxyisourate.
  Evidence for the pathway: experimental (PMID:19060149)
